T-box(Asn) regulon
Clostridium sp. OhILAs, RegPrecise 3

Biological process: Amino acid metabolism
Effector: Asn-tRNA
Regulator family: RF00230
Regulog: T-box(Asn) - Clostridiaceae
Regulator type: RNA regulatory element
Size: 1 genes in 1 operons
Method: comparative genomics reconstruction; positions are relative to the first gene's start codon

Regulated operons:
- asnS. Element: TTAAAAGACTGTGAA... at -479 (score 108.9). Genes: asnS (Clos_2341): Asparaginyl-tRNA synthetase (EC 6.1.1.22).
